Category: Morphine Abuse
Organism: Homo sapiens
Source: DisGeNet, disease

Members (7):
- CREB1, GRIA1, GRIN2A, MMP9, NOS1, OPRL1, OPRM1